Bumetanide Action Pathway
Source: PathBank, through Pathway Commons. Organism: Homo sapiens.
These relations were computed from reaction records, so a cited paper may support only one of the underlying steps.

Binary relations derived from the pathway's reactions:
Each of ATP1A1, ATP1A2, ATP1A3, ATP1A4, ATP1B1, ATP1B2, ATP1B3 catalyses a step that precedes the step catalysed by SCN5A, SCNN1A, SCNN1B, SCNN1D, SCNN1G [PMID 1309946, 1325650, 2430951, 2477373, 2559024, 2838329 and 51 more]; SLC12A1 [PMID 2430951, 2477373, 2559024, 2838329, 7629105, 8640224 and 17 more]; SLC12A3 [PMID 2430951, 2477373, 2559024, 2838329, 8528245, 8670281 and 16 more]; SLC12A6 [PMID 2430951, 2477373, 2559024, 2838329, 8663127, 8798450 and 20 more]; SLC1A1 [PMID 2430951, 2477373, 2559024, 2838329, 7521911, 7791878 and 22 more]; SLC38A4 [PMID 1348489, 1376926, 7534987, 8833915, 8954799, 9159180 and 12 more]; SLC3A2 [PMID 1348489, 1376926, 2430951, 2477373, 2559024, 2838329 and 31 more]; SLC6A20 [PMID 2430951, 2477373, 2559024, 2838329, 8798450, 8833915 and 16 more]; SLC7A6 [PMID 2430951, 2477373, 2559024, 2838329, 8798450, 8833915 and 16 more]; SLC7A7 [PMID 2430951, 2477373, 2559024, 2838329, 8798450, 8833915 and 19 more]; SNTA1, SNTB1, SNTB2.
CLCNKA catalyses a step that precedes the step catalysed by SLC12A1 [PMID 1315307, 1321750, 1379744, 1664410, 1849271, 2155780 and 51 more]; SLC12A3 [PMID 1315307, 1321750, 1379744, 1664410, 1849271, 2155780 and 51 more]; SLC6A20.
CLIC2 catalyses a step that precedes the step catalysed by SLC12A1, SLC12A3, SLC6A20.
FXYD2 catalyses a step that precedes the step catalysed by SCN5A, SCNN1A, SCNN1B, SCNN1D, SCNN1G [PMID 1309946, 1325650, 2430951, 2477373, 2559024, 2838329 and 51 more]; SLC12A1 [PMID 2430951, 2477373, 2559024, 2838329, 7629105, 8640224 and 11 more]; SLC12A3 [PMID 2430951, 2477373, 2559024, 2838329, 8528245, 8798450 and 11 more]; SLC12A6 [PMID 2430951, 2477373, 2559024, 2838329, 8663127, 8798450 and 13 more]; SLC1A1 [PMID 2430951, 2477373, 2559024, 2838329, 7521911, 7791878 and 18 more]; SLC38A4, SNTA1, SNTB1, SNTB2; SLC3A2, SLC7A7 [PMID 2430951, 2477373, 2559024, 2838329, 8798450, 8918259 and 13 more]; SLC6A20 [PMID 2430951, 2477373, 2559024, 2838329, 8798450, 8918259 and 9 more]; SLC7A6 [PMID 2430951, 2477373, 2559024, 2838329, 8798450, 8918259 and 9 more].
HCN4 catalyses a step that precedes the step catalysed by SCN5A, SCNN1A, SCNN1B, SCNN1D, SCNN1G, SLC12A3, SLC12A6, SLC1A1, SLC38A4, SLC3A2, SLC6A20, SLC7A6, SLC7A7, SNTA1, SNTB1, SNTB2; SLC12A1 [PMID 7629105, 8640224, 9023774, 9230439, 9355073, 9452476 and 55 more].
Each of SCN5A, SCNN1A, SCNN1B, SCNN1D, SCNN1G catalyses a step that precedes the step catalysed by ATP1A1, ATP1A2, ATP1A3, ATP1A4, ATP1B1, ATP1B2, ATP1B3, FXYD2 [PMID 1309946, 1325650, 2430951, 2477373, 2559024, 2838329 and 51 more]; HCN4.
SLC12A1 catalyses a step that precedes the step catalysed by ATP1A1, ATP1A2, ATP1A3, ATP1A4, ATP1B1, ATP1B2, ATP1B3 [PMID 2430951, 2477373, 2559024, 2838329, 7629105, 8640224 and 15 more]; CLCNKA [PMID 1315307, 1321750, 1379744, 1664410, 1849271, 2155780 and 49 more]; CLIC2; FXYD2 [PMID 2430951, 2477373, 2559024, 2838329, 7629105, 8640224 and 9 more]; HCN4 [PMID 7629105, 8640224, 9023774, 9230439, 9452476, 9831708 and 53 more]; SLC12A6 [PMID 7629105, 8640224, 8663127, 10187864, 10347194, 10600773 and 7 more].
SLC12A3 catalyses a step that precedes the step catalysed by ATP1A1, ATP1A2, ATP1A3, ATP1A4, ATP1B1, ATP1B2, ATP1B3 [PMID 2430951, 2477373, 2559024, 2838329, 8528245, 8670281 and 14 more]; CLCNKA [PMID 1315307, 1321750, 1379744, 1664410, 1849271, 2155780 and 49 more]; CLIC2, HCN4; FXYD2 [PMID 2430951, 2477373, 2559024, 2838329, 8528245, 8798450 and 9 more]; SLC12A6 [PMID 8528245, 8663127, 8670281, 8812482, 10187864, 10347194 and 7 more].
SLC12A6 catalyses a step that precedes the step catalysed by ATP1A1, ATP1A2, ATP1A3, ATP1A4, ATP1B1, ATP1B2, ATP1B3 [PMID 2430951, 2477373, 2559024, 2838329, 8663127, 8798450 and 19 more]; FXYD2 [PMID 2430951, 2477373, 2559024, 2838329, 8663127, 8798450 and 12 more]; HCN4; SLC12A1 [PMID 7629105, 8640224, 8663127, 9355073, 9585600, 10187864 and 8 more]; SLC12A3 [PMID 8528245, 8663127, 8670281, 8812482, 10187864, 10347194 and 8 more]; SLC6A20 [PMID 8663127, 10187864, 10347194, 10600773, 12657561, 12739168 and 6 more].
SLC1A1 catalyses a step that precedes the step catalysed by ATP1A1, ATP1A2, ATP1A3, ATP1A4, ATP1B1, ATP1B2, ATP1B3 [PMID 2430951, 2477373, 2559024, 2838329, 7521911, 7791878 and 19 more]; FXYD2 [PMID 2430951, 2477373, 2559024, 2838329, 7521911, 7791878 and 15 more]; HCN4.
SLC38A4 catalyses a step that precedes the step catalysed by ATP1A1, ATP1A2, ATP1A3, ATP1A4, ATP1B1, ATP1B2, ATP1B3 [PMID 1348489, 1376926, 7534987, 8833915, 8954799, 9159180 and 12 more]; FXYD2, HCN4.
SLC3A2 catalyses a step that precedes the step catalysed by ATP1A1, ATP1A2, ATP1A3, ATP1A4, ATP1B1, ATP1B2, ATP1B3 [PMID 1348489, 1376926, 2430951, 2477373, 2559024, 2838329 and 27 more]; FXYD2 [PMID 2430951, 2477373, 2559024, 2838329, 8798450, 8918259 and 9 more]; HCN4.
SLC6A20 catalyses a step that precedes the step catalysed by ATP1A1, ATP1A2, ATP1A3, ATP1A4, ATP1B1, ATP1B2, ATP1B3 [PMID 2430951, 2477373, 2559024, 2838329, 8798450, 8833915 and 15 more]; CLCNKA, CLIC2, HCN4; FXYD2 [PMID 2430951, 2477373, 2559024, 2838329, 8798450, 8918259 and 8 more]; SLC12A6 [PMID 8663127, 10187864, 10347194, 10600773, 12657561, 12739168 and 6 more].
SLC7A6 catalyses a step that precedes the step catalysed by ATP1A1, ATP1A2, ATP1A3, ATP1A4, ATP1B1, ATP1B2, ATP1B3 [PMID 2430951, 2477373, 2559024, 2838329, 8798450, 8833915 and 16 more]; FXYD2 [PMID 2430951, 2477373, 2559024, 2838329, 8798450, 8918259 and 9 more]; HCN4.
SLC7A7 catalyses a step that precedes the step catalysed by ATP1A1, ATP1A2, ATP1A3, ATP1A4, ATP1B1, ATP1B2, ATP1B3 [PMID 2430951, 2477373, 2559024, 2838329, 8798450, 8833915 and 15 more]; FXYD2 [PMID 2430951, 2477373, 2559024, 2838329, 8798450, 8918259 and 9 more]; HCN4.
Each of SNTA1, SNTB1, SNTB2 catalyses a step that precedes the step catalysed by ATP1A1, ATP1A2, ATP1A3, ATP1A4, ATP1B1, ATP1B2, ATP1B3, FXYD2, HCN4.
Each of ATP1A1, ATP1A2, ATP1A3, ATP1A4, ATP1B1, ATP1B2, ATP1B3 controls transport of the chemical sodium(1+) [PMID 2430951, 2477373, 2559024, 2838329, 8798450, 8918259 and 7 more]; potassium(1+) [PMID 2430951, 2477373, 2559024, 2838329, 8798450, 8833915 and 10 more].
CLCNKA controls transport of the chemical chloride [PMID 1315307, 1321750, 1379744, 1664410, 1849271, 2155780 and 47 more].
CLIC2 controls transport of the chemical chloride.
FXYD2 controls transport of the chemical potassium(1+), sodium(1+) [PMID 2430951, 2477373, 2559024, 2838329, 8798450, 8918259 and 7 more].
HCN4 controls transport of the chemical sodium(1+); potassium(1+) [PMID 9023774, 9230439, 9452476, 9831708, 10025409, 10219239 and 51 more].
Each of SCN5A, SCNN1A, SCNN1B, SCNN1D, SCNN1G controls transport of the chemical sodium(1+) [PMID 1309946, 1325650, 7720699, 8626462, 8987816, 9037075 and 38 more].
SLC12A1 controls transport of the chemical chloride, potassium(1+) [PMID 7629105, 8640224, 10617769, 12657561, 12739168]; sodium(1+) [PMID 7629105, 8640224].
SLC12A3 controls transport of the chemical chloride [PMID 8528245, 8670281, 8812482, 12739168]; sodium(1+) [PMID 8528245, 8812482].
SLC12A6 controls transport of the chemical chloride, potassium(1+) [PMID 8663127, 10187864, 10347194, 10600773, 12106695, 12368912 and 3 more].
SLC14A2 controls transport of the chemical urea [PMID 2490366, 7989337, 8063771, 8559252, 8647271, 8806637 and 14 more].
SLC1A1 controls transport of the chemical L-alpha-amino acid; sodium(1+) [PMID 7521911, 7791878, 7859077, 7914198, 9108121, 11242046 and 2 more].
SLC22A2 controls transport of the chemical organic cation.
SLC22A6 controls transport of the chemical bumetanide, organic anion.
SLC38A4 controls transport of the chemical L-alpha-amino acid, sodium(1+).
Each of SLC3A1, SLC7A9 controls transport of the chemical L-cysteine.
SLC3A2 controls transport of the chemical L-alpha-amino acid, amino acid; sodium(1+) [PMID 9878049, 10903140].
SLC4A1 controls transport of the chemical hydrogencarbonate [PMID 2594752, 3015590, 7506871, 7530501, 7683425, 7923606 and 11 more].
SLC6A20 controls transport of the chemical chloride [PMID 15632147, 18195088, 18400692, 19184091, 19657969]; proline; sodium(1+) [PMID 15632147].
Each of SLC7A5, SLC7A8 controls transport of the chemical amino acid.
Each of SLC7A6, SLC7A7 controls transport of the chemical L-alpha-amino acid; sodium(1+) [PMID 9878049, 10903140].
Each of SNTA1, SNTB1, SNTB2 controls transport of the chemical sodium(1+).
Found in complexes with one another: ATP1A1, ATP1A2, ATP1A3, ATP1A4, ATP1B1, ATP1B2, ATP1B3, FXYD2 [PMID 14681455, 18075585, 19542013, 21228272, 25772291, 35803952 and 1 more].
Found in complexes with one another: SLC3A2, SLC7A5 [PMID 9751058, 14681455, 30867591, 33758168].
Found in complexes with one another: SLC3A2, SLC7A6 [PMID 10903140, 11311135, 14681455, 23940088, 36830670].
Found in complexes with one another: SLC3A2, SLC7A7 [PMID 9878049, 11311135, 14681455, 23940088, 36830670].
Found in complexes with one another: SLC3A2, SLC7A8 [PMID 11507094, 14681455, 33758168, 36310334].
Found in complexes with one another: SCNN1A, SCNN1B, SCNN1D, SCNN1G [PMID 7499195, 12136275, 14681455, 15821171, 16423824, 21775436 and 1 more].
Found in complexes with one another: SLC3A1, SLC7A9 [PMID 14681455, 32494597, 32817565].

Genes (36): ATP1A1, ATP1A2, ATP1A3, ATP1A4, ATP1B1, ATP1B2, ATP1B3, CLCNKA, CLIC2, FXYD2, HCN4, SCN5A, SCNN1A, SCNN1B, SCNN1D, SCNN1G, SLC12A1, SLC12A3, SLC12A6, SLC14A2, SLC1A1, SLC22A2, SLC22A6, SLC38A4, SLC3A1, SLC3A2, SLC4A1, SLC6A20, SLC7A5, SLC7A6, SLC7A7, SLC7A8, SLC7A9, SNTA1, SNTB1, SNTB2
Small molecules (12): L-alpha-amino acid; L-cysteine; amino acid; bumetanide; chloride; hydrogencarbonate; organic anion; organic cation; potassium(1+); proline; sodium(1+); urea